Caption: Adaptive and maladaptive responses to metabolic acidosis in CKD. The adaptive response to metabolic acidosis in CKD is centered on an increase in ammoniagenesis, ET-1 production, and intrakidney RAAS expression (angiotensin II and aldosterone), all of which are necessary to promote acid excretion. In the adaptive response, these components activate NHE3-mediated Na+/H+ exchange, along with H+-ATPase and H+/K+-ATPase expression, and increase ammonium excretion to effectively increase acid excretion per nephron, thereby decreasing acid retention. However, sustained expression of this adaptive response, as seen in chronic metabolic acidosis, can lead to damaging activation of the alternative complement pathway cascade due to increased ammoniagenesis, along with production of proinflammatory and profibrotic mediators. This maladaptive response injures tubule-interstitial tissue, leading to loss of nephron function and worsening CKD.
Paper: Mechanisms of Metabolic Acidosis–Induced Kidney Injury in Chronic Kidney Disease. Donald E. Wesson, et al. J Am Soc Nephrol. 2020 Mar;31(3):469-482. PMC7062220, F1
Pathway figure: Adaptive and maladaptive responses to metabolic acidosis in CKD
